Mrpl49 (MGI:MGI:108180)
Organism: Mus musculus
Type: Gene Ontology causal activity model

Other statements:
- Mrpl49 (located in mitochondrion (part of brain)) [high throughput direct assay: PMID 14651853]
- Mrpl49 (located in mitochondrion (part of heart)) [high throughput direct assay: PMID 14651853]
- Mrpl49 (located in mitochondrion (part of liver)) [high throughput direct assay: PMID 14651853]
- Mrpl49 (located in mitochondrion (part of metanephros)) [high throughput direct assay: PMID 14651853]
- Mrpl49 (located in mitochondrion) [high throughput direct assay: PMID 18614015]